Viral wart
KEGG disease H00374
Category: Viral infectious disease

Human papillomaviruses (HPVs) are small DNA viruses of the papovavirus family that can be associated with various skin warts including common warts, plantar warts, plane warts, condyloma acuminatum, Bowenoid papulosis, epidermodysplasia verruciformis, and laryngeal papillomas. Other lesions reported to be HPV-associated are squamous papilloma, verruca vulgaris, warty lip lesions, and conjunctival papillomas.

Pathogens:
Alphapapillomavirus
Betapapillomavirus
Gammapapillomavirus
Mupapillomavirus

Classification:
Human diseases in ICD-11 classification > 01 Certain infectious or parasitic diseases > Viral infections characterised by skin or mucous membrane lesions > Human papillomavirus infection of skin or mucous membrane > 1E8Z  Viral warts, not elsewhere classified
Genome-based classification of infectious diseases > Viral infections > Infections caused by dsDNA viruses

Cross-references:
ICD-11: 1E8Z
MeSH: D014860
MedlinePlus: 000885 000886

References:
Kiyofumi E. [HPV-associated cutaneous lesions] Uirusu 58:173-82 (2008) PMID:19374195 [pathogen]
Cardoso JC and Calonje E. Cutaneous manifestations of human papillomaviruses: a review. Acta Dermatovenerol Alp Panonica Adriat 20:145-54 (2011)
Fradet-Turcotte A and Archambault J. Recent advances in the search for antiviral agents against human papillomaviruses. Antivir Ther 12:431-51 (2007) PMID:17668552 [drug]
Gross G. Therapy of human papillomavirus infection and associated epithelial tumors. Intervirology 40:368-77 (1997) PMID:9675641
